A human signalling or metabolic network element (an asterisk marks a variant)

Definition:
Nef -| MHCI

Steps:
1) Nef (nef) inhibits MHCI (HLA-A, HLA-B, HLA-C, HLA-E, HLA-F, HLA-G).

Perturbants:
K22891 (Nef)  nef; HIV-1 protein Nef

Genes:
HLA-A; major histocompatibility complex, class I, A (GeneID 3105)
HLA-B; major histocompatibility complex, class I, B (GeneID 3106)
HLA-C; major histocompatibility complex, class I, C (GeneID 3107)
HLA-E; major histocompatibility complex, class I, E (GeneID 3133)
HLA-F; major histocompatibility complex, class I, F (GeneID 3134)
HLA-G; major histocompatibility complex, class I, G (GeneID 3135)

Name of this network: HIV Nef to antigen processing and presentation by MHC class I molecules
KEGG network element N00461, Homo sapiens
Type: Pathogen

Network maps:
Human immunodeficiency virus 1 (HIV-1) (nt06161)

Pathways:
Human immunodeficiency virus 1 infection (hsa05170)

Diseases:
HIV infection (H01563)

References:
Hurley JH and Bonifacino JS. Nef-arious goings-on at the Golgi. Nat Struct Mol Biol 19:661-2 (2012) doi:10.1038/nsmb.2304
Pawlak EN and Dikeakos JD. HIV-1 Nef: a master manipulator of the membrane trafficking machinery mediating immune evasion. Biochim Biophys Acta 1850:733-41 (2015) doi:10.1016/j.bbagen.2015.01.003
Wonderlich ER et al. HIV immune evasion disruption of antigen presentation by the HIV Nef protein. Adv Virus Res 80:103-27 (2011) doi:10.1016/B978-0-12-385987-7.00005-1
Laguette N et al. Human immunodeficiency virus (HIV) type-1, HIV-2 and simian immunodeficiency virus Nef proteins. Mol Aspects Med 31:418-33 (2010) doi:10.1016/j.mam.2010.05.003
